Protein: SH2D1B (SH2 domain containing 1B)
Species: Homo sapiens
Database: PhosphoSitePlus regulatory sites
Protein type: Adaptor/scaffold
UniProt: O14796

Modified sites with a known effect (1):
- Y127 phosphorylation: FVNSNSDyVDVLP__ | function: molecular association, regulation | process: exocytosis, induced; cytoskeletal reorganization | protein binding: PLCG1 (induced); PLCG2 (induced) | note: activating function of CD244 required the C-terminal tyrosine Y127, SH2D18 promoted MTOC and granule polarization and exocytosis | PMID 24642916; 24687958
